Codeine and morphine metabolism
Bos taurus pathway, WikiPathways WP3270
This pathway was inferred from Homo sapiens pathway WP1604 with a 83.0% conversion rate.
Classified as: codeine and morphine drug pathway; drug pathway; xenobiotics biodegradation pathway

The principal pathways for metabolism of codeine occur in the liver, although some metabolism occurs in the intestine and brain. Approximately 50-70% of codeine is converted to codeine-6-glucuronide by UGT2B7. Codeine-6-glucuronide has a similar affinity to codeine for the mu opioid receptor, coded for by the OPRM1 gene. Approximately 10-15% of codeine is N-demethylated to norcodeine by CYP3A4. Norcodeine also has a similar affinity to codeine for the mu opioid receptor. Between 0-15% of codeine is O-demethylated to morphine, the most active metabolite, which has 200 fold greater affinity for the mu opioid receptor compared to codeine. This metabolic reaction is performed by CYP2D6.

Approximately 60% of morphine is glucuronidated to morphine-3-glucuronide (M3G) while 5-10% is glucuronidated to morphine-6-glucuronide (M6G). These reactions are principally catalyzed by UGT2B7 in the liver. UGT1A1 may have a minor role in the formation of M3G , and UGT1A1 and UGT1A8 are capable of catalyzing the formation of M6G in vitro and so contribute to this pathway, although UGT1A8 is minimally expressed in liver and so is not depicted here. M6G has a higher affinity for OPRM1 than morphine and M3G and so the ratio of morphine to M6G is considered an important indicator of analgesic effect.

Transporters are also depicted in this pathway, as they influence clearance of codeine, morphine and their metabolites. Some of the evidence for the involvement of these transporters was derived from experiments done in mice and may or may not be translatable to human pharmacokinetics. The transporters present at the blood-brain barrier, not depicted in this pathway, as well as metabolic enzymes and transporters in the brain and GI tract, likely also play an important role in the pharmacokinetics of codeine and morphine.

Sources: PharmGKB:Codeine and Morphine metabolism, Codeine at Wikipedia, Morphine at Wikipedia.

How the pathway is wired:
- Codeine -> Morphine (catalysed by MGC127055 (CYP2D43); PMID 2049245, 1867957, 18781855)
- Codeine -> Norcodeine (catalysed by CYP3A4)
- Codeine -> Codeine-6-glucuronide (catalysed by UGT2B7; PMID 9010622)
- Morphine -> Normorphine
- Morphine -> Morphine-6-glucuronide (catalysed by UGT2B7, UGT1A1; PMID 8841154, 18187562)
- Morphine -> Morphine-3-glucuronide (catalysed by UGT2B7, UGT1A1; PMID 12185559)
- Morphine-6-glucuronide -> Morphine-6-glucuronide (catalysed by (SLCO1B1 (SLCO1B2), ABCC2, ABCB1, ABCC3))
- Morphine-6-glucuronide -> Elimination via bile
- Morphine-3-glucuronide -> Morphine-3-glucuronide (catalysed by (SLCO1B1 (SLCO1B2), ABCC2, ABCB1, ABCC3))
- Morphine-3-glucuronide -> Elimination via bile
- Codeine-6-glucuronide -> Codeine-6-glucuronide (catalysed by (SLCO1B1 (SLCO1B2), ABCC2, ABCB1, ABCC3))
- Codeine-6-glucuronide -> Elimination via bile

Members (8): CYP3A4, CYP2D43, UGT2B7, SLCO1B2, UGT1A1, ABCC2, ABCB1, ABCC3

Compounds: Codeine, Normorphine, Morphine-3-glucuronide, Codeine-6-glucuronide, Morphine, Morphine-6-glucuronide, Norcodeine

Diagram labels: Liver cell
Literature for components:
- CYP3A4: PMID 15625333
- MGC127055 (CYP2D43): PMID 1782973, 15625333
- UGT2B7: PMID 12920168, 11186130, 12811366, 17724700, 18622261
- Norcodeine: PMID 8818573
- MGC127055 (CYP2D43): PMID 15051713
References:
- Meineke I et al. (2002) Pharmacokinetic modelling of morphine, morphine-3-glucuronide and morphine-6-glucuronide in plasma and cerebrospinal fluid of neurosurgical patients after short-term infusion of morphine. Br J Clin Pharmacol. PMID 12492606
- Milne RW et al. (1996) The disposition of morphine and its 3- and 6-glucuronide metabolites in humans and animals, and the importance of the metabolites to the pharmacological effects of morphine. Drug Metab Rev. PMID 8875123
- Chen ZR et al. (1991) Disposition and metabolism of codeine after single and chronic doses in one poor and seven extensive metabolisers. Br J Clin Pharmacol. PMID 2049245
- Desmeules J et al. (1991) Impact of environmental and genetic factors on codeine analgesia. Eur J Clin Pharmacol. PMID 1782973
- Pelletier M et al. (1975) Characteristic immunohistochemical and ultrastructural glomerular lesions in Nude mice. Lab Invest. PMID 1091780
- Caraco Y et al. (1996) Microsomal codeine N-demethylation: cosegregation with cytochrome P4503A4 activity. Drug Metab Dispos. PMID 8818573
- Zelcer N et al. (2005) Mice lacking multidrug resistance protein 3 show altered morphine pharmacokinetics and morphine-6-glucuronide antinociception. Proc Natl Acad Sci U S A. PMID 15886284
- Xie R et al. (1999) The role of P-glycoprotein in blood-brain barrier transport of morphine: transcortical microdialysis studies in mdr1a (-/-) and mdr1a (+/+) mice. Br J Pharmacol. PMID 10516633
- Holthe M et al. (2002) Morphine glucuronide-to-morphine plasma ratios are unaffected by the UGT2B7 H268Y and UGT1A1*28 polymorphisms in cancer patients on chronic morphine therapy. Eur J Clin Pharmacol. PMID 12185559
- Court MH et al. (2003) Evaluation of 3'-azido-3'-deoxythymidine, morphine, and codeine as probe substrates for UDP-glucuronosyltransferase 2B7 (UGT2B7) in human liver microsomes: specificity and influence of the UGT2B7*2 polymorphism. Drug Metab Dispos. PMID 12920168
- Gasche Y et al. (2004) Codeine intoxication associated with ultrarapid CYP2D6 metabolism. N Engl J Med. PMID 15625333
- Lötsch J et al. (2004) Genetic predictors of the clinical response to opioid analgesics: clinical utility and future perspectives. Clin Pharmacokinet. PMID 15530129
- Koren G et al. (2006) Pharmacogenetics of morphine poisoning in a breastfed neonate of a codeine-prescribed mother. Lancet. PMID 16920476
- Coffman BL et al. (1997) Human UGT2B7 catalyzes morphine glucuronidation. Drug Metab Dispos. PMID 9010622
- Darbari DS et al. (2008) UGT2B7 promoter variant -840G>A contributes to the variability in hepatic clearance of morphine in patients with sickle cell disease. Am J Hematol. PMID 17724700
- Bhasker CR et al. (2000) Genetic polymorphism of UDP-glucuronosyltransferase 2B7 (UGT2B7) at amino acid 268: ethnic diversity of alleles and potential clinical significance. Pharmacogenetics. PMID 11186130
- Yue QY et al. (1991) Pharmacokinetics of codeine and its metabolites in Caucasian healthy volunteers: comparisons between extensive and poor hydroxylators of debrisoquine. Br J Clin Pharmacol. PMID 1867957
- Lötsch J et al. (1996) Pharmacokinetics of morphine and its glucuronides after intravenous infusion of morphine and morphine-6-glucuronide in healthy volunteers. Clin Pharmacol Ther. PMID 8841154
- Madadi P et al. (2008) Pharmacogenetic insights into codeine analgesia: implications to pediatric codeine use. Pharmacogenomics. PMID 18781855
- Bourasset F et al. (2003) Evidence for an active transport of morphine-6-beta-d-glucuronide but not P-glycoprotein-mediated at the blood-brain barrier. J Neurochem. PMID 12950465
- Sawyer MB et al. (2003) A pharmacogenetic study of uridine diphosphate-glucuronosyltransferase 2B7 in patients receiving morphine. Clin Pharmacol Ther. PMID 12811366
- Madadi P et al. (2009) Pharmacogenetics of neonatal opioid toxicity following maternal use of codeine during breastfeeding: a case-control study. Clin Pharmacol Ther. PMID 18719619
- Ohno S et al. (2008) Contribution of UDP-glucuronosyltransferase 1A1 and 1A8 to morphine-6-glucuronidation and its kinetic properties. Drug Metab Dispos. PMID 18187562
- Innocenti F et al. (2008) Single nucleotide polymorphism discovery and functional assessment of variation in the UDP-glucuronosyltransferase 2B7 gene. Pharmacogenet Genomics. PMID 18622261
- Pai HV et al. (2004) A frameshift mutation and alternate splicing in human brain generate a functional form of the pseudogene cytochrome P4502D7 that demethylates codeine to morphine. J Biol Chem. PMID 15051713